Pathway figure: Proposed mechanisms linking autoantibodies, microglia, and schizophrenia
Paper: Autoantibodies and Inflammation in Schizophrenia. Hiroki Shiwaku, et al. Psychiatry Clin Neurosci. 2025 Jul 22;79(10). PMC12498127, F1
Text mining of the figure suggests these Homo sapiens genes: NCAM1, NRXN1, NLGN1
Text mining of the figure suggests these Mus musculus genes: Ncam1, Nrxn1, Nlgn1

Caption: Proposed mechanisms linking autoantibodies, microglia, and schizophrenia. The figure illustrates autoantibodies targeting NCAM1 and NRXN1. These antibodies disrupt normal molecular interactions between NCAM1 and NRXN1. They may also stimulate microglia, which can lead to excessive synaptic pruning through the involvement of the complement pathway. These mechanisms contribute to the synaptic loss observed in schizophrenia
